Pathway figure: Biosynthetic pathway of archaeal-type lipids reconstructed in E
Paper: Archaeal Phospholipid Biosynthetic Pathway Reconstructed in Escherichia coli . Takeru Yokoi, et al. Archaea. 2012;2012:438931. PMC3357500, F1
Possible Homo sapiens genes, matched automatically to the figure's text: INPP5E

Caption: Biosynthetic pathway of archaeal-type lipids reconstructed in E. coli.
